atractylon
Mus musculus, Comparative Toxicogenomics Database, MeSH C046196

Effects on cell and tissue processes:
- atractylon inhibits the reaction [1-Methyl-4-phenyl-1,2,3,6-tetrahydropyridine results in increased negative regulation of locomotion involved in locomotory behavior], in Musculoskeletal System (PMID 35104500)
- atractylon inhibits the reaction [1-Methyl-4-phenyl-1,2,3,6-tetrahydropyridine results in decreased neuron projection maintenance], in Corpus Striatum, Dopaminergic Neurons, Axons (PMID 35104500)
- atractylon inhibits the reaction [1-Methyl-4-phenyl-1,2,3,6-tetrahydropyridine results in increased positive regulation of neuron death], in Substantia Nigra, Dopaminergic Neurons (PMID 35104500)
